Reaction: NAD+ + H2O + N,N'-Bis(3-propanal)-1,4-diaminobutane <-> NADH + H+ + N-(3-Propanal)-N'-(3-propanoyl)-1,4-diaminobutane (SABIO-RK)

Homo sapiens: aldehyde dehydrogenase (NAD+) (EC 1.2.1.3), ALDH9A1 (P49189). Source: Human aldehyde dehydrogenase. Activity with aldehyde metabolites of monoamines, diamines, and polyamines (PMID 2071588).
  - N,N'-Bis(3-propanal)-1,4-diaminobutane + NAD+ + H2O => N-(3-Propanal)-N'-(3-propanoyl)-1,4-diaminobutane + NADH + H+; tissue liver; rate law Michaelis-Menten; pH 7.4, 25 °C; Km(N,N'-Bis(3-propanal)-1,4-diaminobutane) 2.2e-06 ± 6e-07 M, concentration(NAD+) 0.001 M